Organism: Brucella melitensis biotype 1 (strain ATCC 23456 / CCUG 17765 / NCTC 10094 / 16M)

Member: S-adenosylmethionine:tRNA ribosyltransferase-isomerase, gene queA (BMEI0889), UniProt P65948, EC 2.4.99.17
  7-aminomethyl-7-carbaguanosine(34) in tRNA + S-adenosyl-L-methionine = epoxyqueuosine(34) in tRNA + adenine + L-methionine + 2 H(+) [RHEA:32155]
  Location: Cytoplasm
  Function: Transfers and isomerizes the ribose moiety from AdoMet to the 7-aminomethyl group of 7-deazaguanine (preQ1-tRNA) to give epoxyqueuosine (oQ-tRNA).
  Evidence for the pathway: by sequence model
Member: NADPH-dependent 7-cyano-7-deazaguanine reductase, gene queF (BMEI0804), UniProt Q8YHJ4, EC 1.7.1.13
  7-aminomethyl-7-carbaguanine + 2 NADP(+) = 7-cyano-7-carbaguanine + 2 NADPH + 3 H(+) [RHEA:13409]
  Location: Cytoplasm
  Evidence for the pathway: by sequence model
Member: Queuine tRNA-ribosyltransferase, gene tgt (BMEI0890), UniProt Q8YHB2, EC 2.4.2.29
  7-aminomethyl-7-carbaguanine + guanosine(34) in tRNA = 7-aminomethyl-7-carbaguanosine(34) in tRNA + guanine [RHEA:24104]
  Function: Catalyzes the base-exchange of a guanine (G) residue with the queuine precursor 7-aminomethyl-7-deazaguanine (PreQ1) at position 34 (anticodon wobble position) in tRNAs with GU(N) anticodons (tRNA-Asp, -Asn, -His and -Tyr). Catalysis occurs through a double-displacement mechanism. The nucleophile active site attacks the C1' of nucleotide 34 to detach the guanine base from the RNA, forming a covalent enzyme-RNA intermediate. The proton acceptor active site deprotonates the incoming PreQ1, allowing a nucleophilic attack on the C1' of the ribose to form the product. After dissociation, two additional enzymatic reactions on the tRNA convert PreQ1 to queuine (Q), resulting in the hypermodified nucleoside queuosine (7-(((4,5-cis-dihydroxy-2-cyclopenten-1-yl)amino)methyl)-7-deazaguanosine).
  Evidence for the pathway: by sequence model

Pathway: tRNA-queuosine biosynthesis (trna modification) in Brucella melitensis biotype 1 (strain ATCC 23456 / CCUG 17765 / NCTC 10094 / 16M).
